Aldicarb
Sturnus vulgaris, Comparative Toxicogenomics Database, MeSH D000448

Aldicarb results in decreased activity of protein:
- ACHE, BCHE (PMID 10871426)
